MNXR203201: reaction in the MetaNetX namespace

Reaction: 2,4,6-trinitrotoluene (MNXM1094296) + AH2 (MNXM1105763) + glutathione (MNXM490899) = S-(2,4-dinitro-6-hydroxylaminotoluyl)glutathione (MNXM1411724) + A (MNXM35) + H2O (WATER)
Not balanced or not checked.
Compounds:
- 2,4,6-trinitrotoluene (MNXM1094296; chebi:46053), C7H5N3O6, charge 0, SMILES CC1=C([N+](=O)[O-])C=C([N+](=O)[O-])C=C1[N+](=O)[O-]
- AH2 (MNXM1105763; chebi:17499), H4*, charge 0, SMILES [H][*]([H])([H])[H]
- glutathione (MNXM490899; chebi:57925), C10H16N3O6S, charge -1, SMILES [NH3+][C@@H](CCC(=O)N[C@@H](CS)C(=O)NCC(=O)[O-])C(=O)[O-]
- S-(2,4-dinitro-6-hydroxylaminotoluyl)glutathione (MNXM1411724; chebi:231533), C17H21N6O11S, charge -1, SMILES [NH3+][C@@H](CCC(=O)N[C@@H](CSCC1=C(NO)C=C([N+](=O)[O-])C=C1[N+](=O)[O-])C(=O)NCC(=O)[O-])C(=O)[O-]
- A (MNXM35; chebi:13193), H4*, charge 0, SMILES [H][*]([H])([H])[H]
- H2O (WATER; mnx:WATER), H2O, charge 0, SMILES [H]O[H]

The same reaction in each source database:
- Rhea 80531: 2,4,6-trinitrotoluene + glutathione + AH2 = S-(2,4-dinitro-6-hydroxylaminotoluyl)glutathione + A + H2O
